Relations of Homo sapiens PKN1 in PhosphoSitePlus, through Pathway Commons

PKN1 changes the state of H3C1 [PMID 16079795, 16603238, 18066052, 18243098, 19407812, 20860994 and 13 more]; H3C10 [PMID 16079795, 16603238, 18066052, 18243098, 19407812, 20860994 and 13 more]; H3C11 [PMID 16079795, 16603238, 18066052, 18243098, 19407812, 20860994 and 13 more]; H3C12 [PMID 16079795, 16603238, 18066052, 18243098, 19407812, 20860994 and 13 more]; H3C2 [PMID 16079795, 16603238, 18066052, 18243098, 19407812, 20860994 and 13 more]; H3C3 [PMID 16079795, 16603238, 18066052, 18243098, 19407812, 20860994 and 13 more]; H3C4 [PMID 16079795, 16603238, 18066052, 18243098, 19407812, 20860994 and 13 more]; H3C6 [PMID 16079795, 16603238, 18066052, 18243098, 19407812, 20860994 and 13 more]; H3C7 [PMID 16079795, 16603238, 18066052, 18243098, 19407812, 20860994 and 13 more]; H3C8 [PMID 16079795, 16603238, 18066052, 18243098, 19407812, 20860994 and 13 more].
PKN1 controls phosphorylation of CLIP1 [PMID 21749319, 23186163, 23749302, 24451569, 24670416, 24719451 and 1 more]; EGFR [PMID 1556153, 1860884, 2984676, 2987962, 3379075, 6090944 and 14 more]; H3C1 [PMID 18066052, 18243098, 19407812, 20860994, 20948546, 21357687 and 11 more]; H3C10 [PMID 18066052, 18243098, 19407812, 20860994, 20948546, 21357687 and 11 more]; H3C11 [PMID 18066052, 18243098, 19407812, 20860994, 20948546, 21357687 and 11 more]; H3C12 [PMID 18066052, 18243098, 19407812, 20860994, 20948546, 21357687 and 11 more]; H3C2 [PMID 18066052, 18243098, 19407812, 20860994, 20948546, 21357687 and 11 more]; H3C3 [PMID 18066052, 18243098, 19407812, 20860994, 20948546, 21357687 and 11 more]; H3C4 [PMID 18066052, 18243098, 19407812, 20860994, 20948546, 21357687 and 11 more]; H3C6 [PMID 18066052, 18243098, 19407812, 20860994, 20948546, 21357687 and 11 more]; H3C7 [PMID 18066052, 18243098, 19407812, 20860994, 20948546, 21357687 and 11 more]; H3C8 [PMID 18066052, 18243098, 19407812, 20860994, 20948546, 21357687 and 11 more]; HDAC5 [PMID 20188095]; HDAC9 [PMID 20188095]; MAPT [PMID 8163474, 9614189, 9832145, 10090741, 11104762, 11520988 and 45 more]; MEFV [PMID 15934090, 24048523, 27030597, 27251275, 27270401, 36223753 and 3 more].
PKN1 has its phosphorylation controlled by CDK1 [PMID 15302935, 16964243, 17192257, 18452278, 18669648, 18691976 and 41 more]; PDPK1 [PMID 10467162, 10753910, 10792047, 19276368, 20736484, 21983960 and 2 more].
PKN1 has its state changed by PDPK1 [PMID 10467162, 10753910, 10792047, 12783890, 19276368, 19723632 and 4 more].